Left side:
- N-(1-deoxy-beta-D-fructopyranos-1-yl)-L-leucine [N-(1-deoxy-β-D-fructopyranos-1-yl)-L-leucine betaine]: CHEBI:228155; formula C12H23NO7, charge 0; SMILES CC(C)C[C@H]([NH2+]C[C@@]1(O)OC[C@@H](O)[C@@H](O)[C@@H]1O)C(=O)[O-]
- O2 [dioxygen]: CHEBI:15379; formula O2, charge 0; SMILES O=O
- H2O [water]: CHEBI:15377; formula H2O, charge 0; SMILES O
Right side:
- 2-dehydro-D-glucose [2-dehydro-D-glucopyranose]: CHEBI:16609; formula C6H10O6, charge 0; SMILES O=C1C(O)O[C@H](CO)[C@@H](O)[C@@H]1O
- L-leucine [L-leucine zwitterion]: CHEBI:57427; formula C6H13NO2, charge 0; SMILES CC(C)C[C@H]([NH3+])C(=O)[O-]
- H2O2 [hydrogen peroxide]: CHEBI:16240; formula H2O2, charge 0; SMILES OO
Reaction SMILES (left to right): CC(C)C[C@H]([NH2+]C[C@@]1(O)OC[C@@H](O)[C@@H](O)[C@@H]1O)C(=O)[O-].O=O.[H]O[H]>>O=C1C(O)O[C@H](CO)[C@@H](O)[C@@H]1O.CC(C)C[C@H]([NH3+])C(=O)[O-].[H]OO[H]
Status: approved, chemically balanced.

Literature: PMID:14568004, PMID:12506967

These participants make up RHEA:77867: N-(1-deoxy-beta-D-fructopyranos-1-yl)-L-leucine + O2 + H2O = 2-dehydro-D-glucose + L-leucine + H2O2
Comment: Multi-step reaction: RHEA:77871 + RHEA:77875 Published in: Horiuchi, T., Kurokawa, T. and Saito, N. Purification and properties of fructosyl-amino acid oxidase from Corynebacterium sp. 2-4-1. Agr Biol Chem Tokyo 53 (1989) 103–110. DOI: 10.1080/00021369.1989.10869245
Specific form of: an N-(1-deoxy-beta-D-fructopyranos-1-yl)amine + O2 + H2O = an aliphatic amine + 2-dehydro-D-glucose + H2O2 (RHEA:77787)
